Curated chemical-gene interactions, Comparative Toxicogenomics Database
Organism: Falco sparverius

The compound results in increased activity of protein:
- CYP1A1 (PMID 24317224)

Compound: decabromobiphenyl ether (MeSH C010902)
